# PLEKHA4
Organism: Homo sapiens
Identifier: Q9H4M7
Protein name: Pleckstrin homology domain-containing family A member 4

Regulation collected from pathway and interaction resources:
Signalling regulators without a cited paper, each activates PLEKHA4: AKT1 [Wang]
Binding partners, no direction known: EEF1G [HPRD, SPIKE; PMID 16169070]; KAT5 [HPRD, SPIKE; PMID 16169070]; KLHL12 [ELM, HuRI; PMID 31091453, 32574548]; LRIF1 [HPRD, SPIKE; PMID 16169070]; SETDB1 [HPRD, SPIKE; PMID 16169070]

Intercellular roles and location: intracellular